NDUFA13 (NADH dehydrogenase (ubiquinone) 1 alpha subcomplex, 13)
Signalling relations curated in SPIKE. Organism: Homo sapiens.

- Member of: HP subcomplex (complex)
- Interacts with: HTRA2 (Y2H) [PMID 17297443]; XRN1 (Y2H) [PMID 15231747]; STAT3 (IP) [PMID 12628925, 16189514]